Biosynthesis of oxybergamotene A, oxybergamotene B, oxybergamotene C, oxybergamotene D and 4 more in Trichoderma erinaceum

Organism: Trichoderma erinaceum (NCBI taxon 202914)
Biosynthetic class: terpene, Sesquiterpene (precursor FPP; synthases or cyclases bgtA)
Locus: PQ140462. Evidence linking the locus to the compound: Heterologous expression [doi:10.1021/acs.jnatprod.4c00905]
Annotation: completeness complete, quality questionable.

Compounds
- oxybergamotene A: C15H22O4, 266.1518 Da; SMILES O=C1[C@](C)(O)[C@H]2[C@@](CC/C=C(C)/C(O)=O)(C)[C@H](C2)C1; structure evidence: NMR [doi:10.1021/acs.jnatprod.4c00905]; Mass spectrometry [doi:10.1021/acs.jnatprod.4c00905]; Other (SCXRD) [doi:10.1021/acs.jnatprod.4c00905]
- oxybergamotene B: C15H24O3, 252.1725 Da; SMILES O=C1[C@](C)(O)[C@H]2[C@@](CC/C=C(C)/CO)(C)[C@H](C2)C1; structure evidence: NMR [doi:10.1021/acs.jnatprod.4c00905]; Mass spectrometry [doi:10.1021/acs.jnatprod.4c00905]; Other (ECD) [doi:10.1021/acs.jnatprod.4c00905]
- oxybergamotene C: C15H24O3, 252.1725 Da; SMILES O=C1[C@](C)(O)[C@H]2[C@@](CC/C=C(C)/C)(C)[C@H](C2)[C@@H]1O; structure evidence: NMR [doi:10.1021/acs.jnatprod.4c00905]; Mass spectrometry [doi:10.1021/acs.jnatprod.4c00905]
- oxybergamotene D: C15H24O3, 252.1725 Da; SMILES O=C(O)C[C@@H](C1)[C@](CC/C=C(C)/C)(C)[C@@H]1C(C)=O; structure evidence: NMR [doi:10.1021/acs.jnatprod.4c00905]; Mass spectrometry [doi:10.1021/acs.jnatprod.4c00905]
- oxybergamotene E: C15H22O3, 250.1569 Da; SMILES O=C1[C@](C)(O)[C@H]2[C@@](CC/C=C(C)/C)(C)[C@H](C2)C1=O; structure evidence: NMR [doi:10.1021/acs.jnatprod.4c00905]; Mass spectrometry [doi:10.1021/acs.jnatprod.4c00905]
- oxybergamotene F: C21H34O7, 398.2305 Da; SMILES O=C1[C@](C)(O[C@H]2O[C@H](CO)[C@@H](O)[C@H](O)[C@H]2O)[C@H]3[C@@](CC/C=C(C)/C)(C)[C@H](C3)C1; structure evidence: NMR [doi:10.1021/acs.jnatprod.4c00905]; Mass spectrometry [doi:10.1021/acs.jnatprod.4c00905]
- oxybergamotene G: C21H34O6, 382.2355 Da; SMILES C[C@]1(CC/C=C(C)/C)[C@@H]2C(C)=C[C@@H](O[C@H]3O[C@H](CO)[C@@H](O)[C@H](O)[C@H]3O)[C@H]1C2; structure evidence: NMR [doi:10.1021/acs.jnatprod.4c00905]; Mass spectrometry [doi:10.1021/acs.jnatprod.4c00905]
- oxybergamotene H: C15H24O2, 236.1776 Da; SMILES O=C1[C@@H](C)[C@H]2[C@@](CC/C=C(C)/CO)(C)[C@H](C2)C1; structure evidence: NMR [doi:10.1021/acs.jnatprod.4c00905]; Mass spectrometry [doi:10.1021/acs.jnatprod.4c00905]

Enzyme order: bgtA->bgtC->bgtB,bgtD => oxybergamotene A (O=C1[C@](C)(O)[C@H]2[C@@](CC/C=C(C)/C(O)=O)(C)[C@H](C2)C1); oxybergamotene B (O=C1[C@](C)(O)[C@H]2[C@@](CC/C=C(C)/CO)(C)[C@H](C2)C1); oxybergamotene D (O=C(O)C[C@@H](C1)[C@](CC/C=C/C)(C)[C@@H]1C(C)=O); oxybergamotene H (O=C1[C@@H](C)[C@H]2[C@@](CC/C=C(C)/CO)(C)[C@H](C2)C1) [doi:10.1021/acs.jnatprod.4c00905]

Annotated genes
- bgtA (XKY40847.1): UbiA terpene synthase
- bgtB (XKY40846.1): oxidoreductase
- bgtC (XKY40844.1): cytochrome P450 monooxygenase
- bgtD (XKY40845.1): short-chain dehydrogenase/reductase

References: doi:10.1021/acs.jnatprod.4c00905